3-oxoacyl-[acyl-carrier-protein] reductase (OAR1, UniProt P35731)

Organism: Saccharomyces cerevisiae S288C
EC: 1.1.1.100

Reactions catalysed:
3-Oxooctadecanoyl-CoA + Hydrogen Ion + NADPH => NADP + (3R)-3-hydroxy-stearoyl-CoA
3-oxoicosanoyl-CoA + NADPH + Hydrogen Ion => (3R)-3-hydroxy-arachidoyl-CoA + NADP
3-oxodocosanoyl-CoA + Hydrogen Ion + NADPH => NADP + (3R)-3-hydroxy-docosanoyl-CoA 
3-oxotetracosanoyl-CoA + NADPH + Hydrogen Ion => (3R)-hydroxytetracosanoyl-CoA + NADP
3-oxohexacosanoyl-CoA + Hydrogen Ion + NADPH => NADP + (3R)-hydroxyhexacosanoyl-CoA

Function:
Involved in biosynthesis of fatty acids in mitochondria.